Causal activity model. Organism: Danio rerio.

1. activity of nckap1l [mutant phenotype: PMID 33739979]
   is causally upstream of or within intrahepatic bile duct development [mutant phenotype: PMID 33739979]
Other statements:
- intrahepatic bile duct development
- molecular_function
- nckap1l

Gene products: nckap1l

Model: Intrahepatic bile duct development enabled by nckap1l Drer